SynGO synapse annotation of Prkar1b
Organism: Mus musculus
Type: Gene Ontology causal activity model
Rationale: Zhong et.al. use overexpression of GFP-tagged proteins to test the subcellular localization of PKA subunits in hippocampal slice cultures. They observe that PKA R1b-GFP is present in dendrites, including dendritic spines (Figure 2C, D). It is also observed that PKA R1b-GFP expression is somewhat reduced in the axon. This indicates that this experiment has at least some specificity, but the evidence is not very strong.. Experimental description: Cultured hippocampal slices were prepared (Stoppini et al., 1991 ) from P6-7 rats or mice in accordance with the animal care and use guidelines of Cold Spring Harbor Laboratory and Janelia Farm Research Institute. Experiments were performed at 8-16 days in vitro.
Gene products: Prkar1b

Annotated activities:
1. activity of Prkar1b [microscopy, over expression analysis: PMID 19447092]
   occurs in: postsynapse (part of glutamatergic synapse (part of hippocampal formation)) [PMID 19447092]